Towering genome: Experimentally validated adaptations to high blood pressure and extreme stature in the giraffe
A towering genome: Experimentally validated adaptations to high blood pressure and extreme stature in the giraffe. Chang Liu, et al. Sci Adv. 2021 Mar;7(12):eabe9459. PMC7968835, F3

(A) Modifications of genes in the platelet activation pathway may help to prevent damage to giraffe blood vessels. (B) Genes in the adrenergic signaling in cardiomyocytes that show high divergence in giraffe. (C) The proximal tubule bicarbonate reclamation (top) and endocrine and other factor-regulated calcium reabsorption (bottom) pathways may help to prevent kidney damage.

Possible Homo sapiens genes, matched automatically to the figure's text: RASGRP1, PTH1R, LYN, CACNA2D4, ADRA1A
